Stimulation of the cell death response by PAK-2p34
Signed pathway graph from Reactome. Organism: Homo sapiens.

- ATP activates or gives rise to (+) ADP; PAK2
- active caspase-3 activates or gives rise to (+) PAK2
- PAK2 activates or gives rise to (+) ADP; PAK2

Genes (1): PAK2